Caption: Schematic of the study. LAMA4 induced MEKi resistance in MPNSTs by upregulating integrin b1/FAK/SRC pathway and subsequently reactivating MAPK signaling.
Paper: Concurrent inhibition of FAK/SRC and MEK overcomes MEK inhibitor resistance in Neurofibromatosis Type I related malignant peripheral nerve sheath tumors. Yihui Gu, et al. Front Oncol. 2022;12:910505. PMC9372505, F7
Pathway figure: Concurrent inhibition of FAK/SRC and MEK overcomes MEK inhibitor resistance in Neurofibromatosis Type I related malignant peripheral nerve sheath tumors
